Drug group: Dextromoramide
KEGG drug group DG00817

Class
  Analgesic
  DG01984  Opioid analgesics

Members
  D07287  Dextromoramide (BAN)
  D07808  Dextromoramide tartrate

Comment
  ATC code: N02AC01
